SynGO synapse annotation of Alk
GO-CAM causal activity model. Organism: Drosophila melanogaster.
Rationale: At the fly NMJ, EJC amplitude is elevated by 79% in alk temp sensitive (ts) mutants, and increased by >2-fold in alkts/alk1transheterozygotes, compared to wild-type controls. No data on spontaneous EJC/P amplitude. No effect on NMJ morphology. Experimental description: M&M Drosophila Stocks:The jebko5644 and alk1null mutations have been fully described by us and others (Loren et al., 2001; Weiss et al.,2001), and were analyzed in our recent study (Rohrboughand Broadie, 2011).

Annotated activities:
1. activity of Alk [RNAi, electrophysiology assay, knockout: PMID 22949158]
   part of: trans-synaptic signaling by neuropeptide (occurs in neuromuscular junction) [PMID 22949158]

Gene products: Alk